4-nitrobenzyl alcohol (cpd24690) in ModelSEED biochemistry

formula C7H7NO3, charge 0, mass 153.0; SMILES O=[N+]([O-])c1ccc(CO)cc1; InChIKey JKTYGPATCNUWKN-UHFFFAOYSA-N

Synonyms: (4-nitrophenyl)methanol; 4-Nitrobenzenemethanol; 4NBA; PARANITROBENZYL ALCOHOL; p-(hydroxymethyl)nitrobenzene; p-nitrobenzyl alcohol

MetaCyc CPD-702; ChEBI 41214

Formed in:
- NADH + O2 + H+ + 4-Nitrotoluene => H2O + NAD + 4-nitrobenzyl alcohol (rxn20711, EC 1.14.13.-)
- NADPH + H+ + 4-nitrobenzaldehyde <=> NADP + 4-nitrobenzyl alcohol (rxn26123, EC 1.1.1.91)
- O2 + 2 H+ + 4-Nitrotoluene + 2 Reduced-ferredoxins <=> H2O + 4-nitrobenzyl alcohol + 2 Oxidized-ferredoxins (rxn48369)
Consumed in:
- Acceptor + 4-nitrobenzyl alcohol <=> 4-nitrobenzaldehyde + Donor-H2 (rxn20712, EC 1.1.99.-)
- O2 + 4-nitrobenzyl alcohol => H2O2 + 4-nitrobenzaldehyde (rxn48348)